Interesting putative mechanisms are identified by iPathwayGuide (www.advaitabio.com) on the Glutamatergic synapse and the Chemokine signaling pathways
A Multi-Cohort and Multi-Omics Meta-Analysis Framework to Identify Network-Based Gene Signatures. Adib Shafi, et al. Front Genet. 2019;10:159. PMC6434849, F7

Interesting putative mechanisms are identified by iPathwayGuide (www.advaitabio.com) on the Glutamatergic synapse and the Chemokine signaling pathways. The colors of the nodes represent the effect sizes obtained from the meta-analysis step described in of the manuscript: red represents genes with a positive effect size while blue represents genes with a negative effect size. The edges highlighted in red represent the coherent edges between the genes, which indicate the edges for which the measured effect changes are consistent with the phenomena described by the pathway.

Possible Homo sapiens genes, matched automatically to the figure's text: IDE, SYP, DAO, CLU, TH
